# 2,3-bisphosphoglycerate-independent phosphoglycerate mutase (gene APGM, UniProt Q2NES7, HMDBP13202); also called BPG-independent PGAM, Phosphoglyceromutase, aPGAM

Organism: Methanosphaera stadtmanae DSM 3091
EC: 5.4.2.12
Specific function: Catalyzes the interconversion of 2-phosphoglycerate and 3-phosphoglycerate.
Domains: Metalloenzyme (PF01676), PhosphMutase (PF10143)

## Pathways
Biosynthesis of amino acids (map01230); Biosynthesis of secondary metabolites (map01110); Carbon metabolism (map01200); Glycine, serine and threonine metabolism (map00260); glycolysis; Glycolysis / Gluconeogenesis (map00010); Methane metabolism (map00680); Microbial metabolism in diverse environments (map01120)

## Gene Ontology
Biological process: glycolysis
Molecular function: metal ion binding; 2,3-bisphosphoglycerate-independent phosphoglycerate mutase activity

## References
PMID 16385054